Ifna4 (MGI:MGI:107664)
Organism: Mus musculus
Type: Gene Ontology causal activity model

Annotated activities:
- Ifna4 acts causally upstream of or within natural killer cell activation involved in immune response [PMID 19130550]
- Ifna4 acts causally upstream of or within defense response to virus [PMID 19130550]
Other statements:
- Ifna4 (located in extracellular region) [PMID 19130550]